Organism: Homo sapiens
Source: CORUM
Cell line: HEK293T cells
Purification: coimmunoprecipitation
Reference: PMID 25684205

Subunits (2):
- KBTBD6 (kelch repeat and BTB domain containing 6): Kelch repeat and BTB domain-containing protein 6
- CUL3 (cullin 3): Cullin-3

Complex: CUL3-KBTBD6 complex
Functions: protein ubiquitination
